Curated chemical-gene interactions, Comparative Toxicogenomics Database (part 2 of 3)
Organism: Mus musculus

- PNOC protein results in decreased susceptibility to the compound (PMID 17303110)
- [Zymosan co-treated with the compound] results in increased expression of POMC mRNA (PMID 15979727)
- corilagin inhibits the reaction [the compound results in increased expression of PTGS2 protein] (PMID 37394652)
- Minocycline inhibits the reaction [the compound results in increased expression of PTGS2 protein] (PMID 37394652)
- [the compound results in increased expression of PTGS2 protein] which results in increased abundance of 6-Ketoprostaglandin F1 alpha (PMID 16325209)
- [the compound results in increased expression of PTGS2 protein] which results in increased abundance of Dinoprostone (PMID 16325209)
- S-methylisothiopseudouronium inhibits the reaction [[the compound results in increased expression of PTGS2 protein] which results in increased abundance of 6-Ketoprostaglandin F1 alpha] (PMID 16325209)
- S-methylisothiopseudouronium inhibits the reaction [[the compound results in increased expression of PTGS2 protein] which results in increased abundance of Dinoprostone] (PMID 16325209)
- TLR2 protein inhibits the reaction [corilagin inhibits the reaction [the compound results in increased expression of PTGS2 protein]] (PMID 37394652)
- Tunicamycin inhibits the reaction [corilagin inhibits the reaction [the compound results in increased expression of PTGS2 protein]] (PMID 37394652)
- corilagin inhibits the reaction [the compound results in increased expression of PYCARD protein] (PMID 37394652)
- Minocycline inhibits the reaction [the compound results in increased expression of PYCARD protein] (PMID 37394652)
- TLR2 protein inhibits the reaction [corilagin inhibits the reaction [the compound results in increased expression of PYCARD protein]] (PMID 37394652)
- Tunicamycin inhibits the reaction [corilagin inhibits the reaction [the compound results in increased expression of PYCARD protein]] (PMID 37394652)
- [NNC 711 results in decreased activity of SLC6A1 protein] which affects the susceptibility to the compound (PMID 14598306)
- SLC6A1 protein affects the susceptibility to the compound (PMID 14598306)
- the compound affects the reaction [SMPD1 protein affects the abundance of Ceramides] (PMID 22825003)
- Naloxone inhibits the reaction [the compound results in increased expression of SMPD1 protein] (PMID 22825003)
- Saquinavir inhibits the reaction [the compound results in increased expression of SOD2 protein] (PMID 14871405)
- the compound results in increased expression of and results in increased localization of TGFB1 protein (PMID 10809959)
- TGFB1 protein affects the reaction [the compound results in increased expression of and results in increased localization of TGFB1 protein] (PMID 10809959)
- [the compound co-treated with Naloxone] results in increased phosphorylation of TH protein (PMID 25582704)
- corilagin inhibits the reaction [the compound results in increased expression of TLR2 mRNA] (PMID 37394652)
- corilagin inhibits the reaction [the compound results in increased expression of TLR2 protein] (PMID 37394652)
- TLR2 protein inhibits the reaction [corilagin inhibits the reaction [the compound results in increased expression of TNF protein]] (PMID 37394652)
- dorsomorphin inhibits the reaction [Resveratrol inhibits the reaction [the compound results in increased expression of TLR4 protein]] (PMID 24756886)
- Resveratrol inhibits the reaction [the compound results in increased expression of TLR4 protein] (PMID 24756886)
- corilagin inhibits the reaction [the compound results in increased expression of TNF protein] (PMID 37394652)
- dorsomorphin inhibits the reaction [Resveratrol inhibits the reaction [the compound results in increased expression of TNF protein]] (PMID 24756886)
- Minocycline inhibits the reaction [the compound results in increased expression of TNF protein] (PMID 37394652)
- Resveratrol inhibits the reaction [the compound results in increased expression of TNF protein] (PMID 24756886)
- Tunicamycin inhibits the reaction [corilagin inhibits the reaction [the compound results in increased expression of TNF protein]] (PMID 37394652)
- [N-(7-hydroxy-5,6,7,8-tetrahydronaphthalen-1-yl)-3-(2-(piperidin-1-yl)-6-(trifluoromethyl)pyridin-3-yl)acrylamide binds to and results in decreased activity of TRPV1 protein] which results in decreased susceptibility to the compound (PMID 18774343)
- TRPV1 protein affects the susceptibility to the compound (PMID 18774343)

Effects on cell and tissue processes:
- the compound affects activation of adenylate cyclase activity, in Periaqueductal Gray (PMID 23296104)
- the compound results in increased apoptotic DNA fragmentation, in Thymus Gland, Lymphocytes (PMID 8392561, 8474033)
- 1,2-bis(2-aminophenoxy)ethane-N,N,N',N'-tetraacetic acid inhibits the reaction [the compound results in increased apoptotic process], in Macrophages, Cell Line (PMID 15039469)
- Acetylcysteine inhibits the reaction [the compound results in increased apoptotic process], in Peritoneum, Macrophages (PMID 15039469)
- Acetylcysteine inhibits the reaction [the compound results in increased apoptotic process], in Mesangial Cells (PMID 14871405)
- Antioxidants inhibits the reaction [the compound results in increased apoptotic process], in Macrophages, Cell Line (PMID 15039469)
- Ascorbic Acid inhibits the reaction [the compound results in increased apoptotic process], in Mesangial Cells (PMID 14871405)
- CAT protein inhibits the reaction [the compound results in increased apoptotic process], in Mesangial Cells (PMID 14871405)
- diphenyleneiodonium inhibits the reaction [the compound results in increased apoptotic process], in Macrophages, Cell Line (PMID 15039469)
- diphenyleneiodonium inhibits the reaction [the compound results in increased apoptotic process], in Mesangial Cells (PMID 14871405)
- [gp120 protein, Human immunodeficiency virus 1 co-treated with the compound] results in increased apoptotic process, in Spleen, Leukocytes, Cells, Cultured (PMID 19477204)
- Hemin promotes the reaction [the compound results in increased apoptotic process], in Mesangial Cells (PMID 14871405)
- [Hemin results in increased activity of HMOX1 protein] inhibits the reaction [the compound results in increased apoptotic process], in Peritoneum, Macrophages (PMID 15039469)
- Mifepristone inhibits the reaction [the compound results in increased apoptotic process], in Thymus Gland, Lymphocytes (PMID 8392561)
- the compound results in increased apoptotic process, in Thymus Gland, Lymphocytes (PMID 8392561, 8474033)
- the compound results in increased apoptotic process, in Macrophages (PMID 9469450)
- the compound results in increased apoptotic process, in Macrophages, Cell Line (PMID 10809959, 15039469)
- the compound results in increased apoptotic process, in Peritoneum, Macrophages (PMID 10809959, 15039469)
- the compound results in increased apoptotic process, in Bone Marrow, Macrophages (PMID 12470470)
- the compound results in increased apoptotic process, in Microglia, Cells, Cultured (PMID 20600172)
- the compound results in increased apoptotic process, in Lymph Nodes, T-Lymphocytes, Cells, Cultured (PMID 11590188)
- the compound results in increased apoptotic process, in Mesangial Cells (PMID 14871405)
- [the compound results in increased expression of TGFB1 protein] which results in increased apoptotic process, in Macrophages, Cell Line (PMID 10809959)
- Naloxone inhibits the reaction [the compound results in increased apoptotic process], in Thymus Gland, Lymphocytes (PMID 8392561)
- Naloxone inhibits the reaction [the compound results in increased apoptotic process], in Microglia, Cells, Cultured (PMID 20600172)
- OPRM1 protein mutant form inhibits the reaction [[gp120 protein, Human immunodeficiency virus 1 co-treated with the compound] results in increased apoptotic process], in Spleen, Leukocytes, Cells, Cultured (PMID 19477204)
- Propranolol inhibits the reaction [the compound results in increased apoptotic process], in Macrophages, Cell Line (PMID 15039469)
- Saquinavir inhibits the reaction [the compound results in increased apoptotic process], in Mesangial Cells (PMID 14871405)
- SB 203580 inhibits the reaction [the compound results in increased apoptotic process], in Microglia, Cell Line (PMID 20600172)
- SB 216763 promotes the reaction [the compound results in increased apoptotic process], in Microglia, Cells, Cultured (PMID 20600172)
- TGFB1 protein affects the reaction [the compound results in increased apoptotic process], in Macrophages, Cell Line (PMID 15039469)
- Thapsigargin promotes the reaction [the compound results in increased apoptotic process], in Macrophages, Cell Line (PMID 15039469)
- tin protoporphyrin IX inhibits the reaction [the compound results in increased apoptotic process], in Mesangial Cells (PMID 14871405)
- [the compound co-treated with MJN110] results in increased arachidonic acid metabolic process, in Spinal Cord (PMID 26791602)
- [[the compound co-treated with MJN110] results in increased arachidonic acid metabolic process] which results in decreased abundance of Arachidonic Acid, in Spinal Cord (PMID 26791602)
- the compound results in increased arachidonic acid metabolic process, in Spinal Cord (PMID 26791602)
- [the compound results in increased arachidonic acid metabolic process] which results in increased abundance of Arachidonic Acid, in Spinal Cord (PMID 26791602)
- the compound deficiency results in increased behavioral defense response (PMID 27126842)
- the compound results in decreased behavioral response to acetic acid induced pain, in Abdomen (PMID 29555329)
- the compound inhibits the reaction [Formaldehyde results in increased behavioral response to chemical pain], in Foot (PMID 29499192)
- (3R)-((2,3-dihydro-5-methyl-3-((4-morpholinyl)methyl)pyrrolo-(1,2,3-de)-1,4-benzoxazin-6-yl)(1-naphthalenyl))methanone promotes the reaction [the compound results in decreased behavioral response to formalin induced pain], in Foot (PMID 31218677)
- the compound promotes the reaction [(3R)-((2,3-dihydro-5-methyl-3-((4-morpholinyl)methyl)pyrrolo-(1,2,3-de)-1,4-benzoxazin-6-yl)(1-naphthalenyl))methanone results in decreased behavioral response to formalin induced pain], in Foot (PMID 31218677)
- the compound results in decreased behavioral response to formalin induced pain, in Foot (PMID 29555329, 31218677)
- the compound results in decreased behavioral response to formalin induced pain, in Animal Structures, Foot (PMID 31857126)
- Naloxone inhibits the reaction [the compound results in decreased behavioral response to formalin induced pain], in Animal Structures, Foot (PMID 31857126)
- [N-(piperidin-1-yl)-1-(2,4-dichlorophenyl)-1,4-dihydro-6-methylindeno(1,2-c)pyrazole-3-carboxamide co-treated with the compound] results in decreased behavioral response to formalin induced pain, in Foot (PMID 31218677)
- Rimonabant inhibits the reaction [(3R)-((2,3-dihydro-5-methyl-3-((4-morpholinyl)methyl)pyrrolo-(1,2,3-de)-1,4-benzoxazin-6-yl)(1-naphthalenyl))methanone promotes the reaction [the compound results in decreased behavioral response to formalin induced pain]], in Foot (PMID 31218677)
- Rimonabant inhibits the reaction [the compound promotes the reaction [(3R)-((2,3-dihydro-5-methyl-3-((4-morpholinyl)methyl)pyrrolo-(1,2,3-de)-1,4-benzoxazin-6-yl)(1-naphthalenyl))methanone results in decreased behavioral response to formalin induced pain]], in Foot (PMID 31218677)
- the compound results in decreased behavioral response to pain, in Tail (PMID 27535976)
- the compound results in decreased behavioral response to pain (PMID 33891991)
- [the compound results in decreased response to heat] which results in decreased behavioral response to pain, in Foot (PMID 31400342)
- [the compound results in decreased response to morphine] which results in increased behavioral response to pain, in Tail, Nociceptors (PMID 33607128)
- Naloxone inhibits the reaction [[the compound results in decreased response to heat] which results in decreased behavioral response to pain], in Foot (PMID 31400342)
- TCF7L2 protein promotes the reaction [[the compound results in decreased response to morphine] which results in increased behavioral response to pain], in Tail, Nociceptors (PMID 33607128)
- the compound results in decreased C-5 methylation of cytosine, in Testis (PMID 33891991)
- the compound results in decreased C-5 methylation of cytosine, in Ovary (PMID 33891991)
- the compound results in decreased C-5 methylation of cytosine, in Lung (PMID 33891991)
- [the compound results in decreased C-5 methylation of cytosine] which results in decreased abundance of 5-Methylcytosine, in Testis (PMID 33891991)
- [the compound results in decreased C-5 methylation of cytosine] which results in decreased abundance of 5-Methylcytosine, in Ovary (PMID 33891991)
- [the compound results in decreased C-5 methylation of cytosine] which results in decreased abundance of 5-Methylcytosine, in Lung (PMID 33891991)
- the compound results in increased C-5 methylation of cytosine, in Liver (PMID 33891991)
- the compound results in increased C-5 methylation of cytosine, in Heart (PMID 33891991)
- the compound results in increased C-5 methylation of cytosine, in Kidney (PMID 33891991)
- the compound results in increased C-5 methylation of cytosine, in Lung (PMID 33891991)
- [the compound results in increased C-5 methylation of cytosine] which results in increased abundance of 5-hydroxymethylcytosine, in Kidney (PMID 33891991)
- [the compound results in increased C-5 methylation of cytosine] which results in increased abundance of 5-hydroxymethylcytosine, in Lung (PMID 33891991)
- [the compound results in increased C-5 methylation of cytosine] which results in increased abundance of 5-Methylcytosine, in Liver (PMID 33891991)
- [the compound results in increased C-5 methylation of cytosine] which results in increased abundance of 5-Methylcytosine, in Heart (PMID 33891991)
- [the compound results in increased C-5 methylation of cytosine] which results in increased abundance of 5-Methylcytosine, in Kidney (PMID 33891991)
- the compound results in increased cAMP biosynthetic process (PMID 23292329)
- the compound results in increased cell chemotaxis, in Microglia, Cell Line (PMID 15647486)
- OPRM1 protein affects the reaction [the compound results in increased cell chemotaxis], in Microglia, Cell Line (PMID 15647486)
- the compound results in decreased cell cycle, in Hippocampus, Neurons (PMID 18832014)
- the compound results in increased cell death, in Hippocampus, Neurons (PMID 18832014)
- the compound results in increased cell death, in Th1 Cells, Cells, Cultured (PMID 16210602)
- the compound results in decreased cell differentiation, in Hippocampus, Neurons (PMID 18832014)
- the compound results in increased cell differentiation, in Th2 Cells, Cells, Cultured (PMID 16210602)
- the compound results in decreased cell population proliferation, in Hippocampus, Neurons (PMID 18832014)
- the compound results in decreased cell population proliferation, in Spleen, T-Lymphocytes, Cells, Cultured (PMID 9045750)
- the compound results in decreased cell population proliferation, in Lymph Nodes, T-Lymphocytes, Cells, Cultured (PMID 11590188)
- the compound results in increased cell population proliferation, in Mesangial Cells (PMID 18385270, 8770954)
- [norbinaltorphimine binds to and results in decreased activity of OPRK1 protein] inhibits the reaction [the compound results in increased cell population proliferation], in Mesangial Cells, Cells, Cultured (PMID 18385270)
- OPRK1 gene mutant form inhibits the reaction [the compound results in increased cell population proliferation], in Mesangial Cells, Cells, Cultured (PMID 18385270)
- OPRM1 gene mutant form inhibits the reaction [the compound results in decreased cell population proliferation], in Lymph Nodes, T-Lymphocytes, Cells, Cultured (PMID 11590188)
- STAT3 protein promotes the reaction [the compound results in increased cell population proliferation], in Mesangial Cells, Cells, Cultured (PMID 18385270)
- [the compound results in increased susceptibility to Nicotine] which affects cellular response to nicotine, in Ileum, Myenteric Plexus, Neurons (PMID 27068812)
- [the compound results in increased susceptibility to Nicotine] which affects cellular response to nicotine, in Colon, Neurons (PMID 27068812)
- Naloxone inhibits the reaction [[the compound results in increased susceptibility to Nicotine] which affects cellular response to nicotine], in Ileum, Myenteric Plexus, Neurons (PMID 27068812)
- the compound affects chemical synaptic transmission, in Ventral Tegmental Area, Neurons (PMID 20203187)
- the compound results in increased chemical synaptic transmission, in Spinal Cord (PMID 16522322)
- AM 251 inhibits the reaction [the compound results in increased conditioned place preference] (PMID 27461790)
- AM 251 inhibits the reaction [[the compound results in increased conditioned place preference] which results in increased expression of CNR1 protein], in Nucleus Accumbens (PMID 27461790)
- AM 251 inhibits the reaction [[the compound results in increased conditioned place preference] which results in increased expression of CNR1 protein], in Hippocampus (PMID 27461790)
- the compound results in increased conditioned place preference (PMID 27461790)
- [the compound results in increased conditioned place preference] which results in increased expression of BDNF protein, in Nucleus Accumbens (PMID 27461790)
- [the compound results in increased conditioned place preference] which results in increased expression of BDNF protein, in Hippocampus (PMID 27461790)
- [the compound results in increased conditioned place preference] which results in increased expression of CNR1 protein, in Nucleus Accumbens (PMID 27461790)
- [the compound results in increased conditioned place preference] which results in increased expression of CNR1 protein, in Hippocampus (PMID 27461790)
- [the compound results in increased conditioned place preference] which results in increased expression of CREB1 protein, in Nucleus Accumbens (PMID 27461790)
- [the compound results in increased conditioned place preference] which results in increased expression of CREB1 protein, in Hippocampus (PMID 27461790)
- [the compound results in increased conditioned place preference] which results in increased phosphorylation of MAPK1 protein, in Nucleus Accumbens (PMID 27461790)
- [the compound results in increased conditioned place preference] which results in increased phosphorylation of MAPK1 protein, in Hippocampus (PMID 27461790)
- [the compound results in increased conditioned place preference] which results in increased phosphorylation of MAPK3 protein, in Nucleus Accumbens (PMID 27461790)
- [the compound results in increased conditioned place preference] which results in increased phosphorylation of MAPK3 protein, in Hippocampus (PMID 27461790)
- mangiferin inhibits the reaction [the compound results in decreased defecation rhythm], in Gastrointestinal Tract (PMID 22783044)
- the compound results in decreased defecation rhythm, in Gastrointestinal Tract (PMID 22783044)
- MJN110 promotes the reaction [the compound results in decreased detection of mechanical stimulus involved in sensory perception of pain], in Foot (PMID 26791602)
- [the compound co-treated with MJN110] results in decreased detection of mechanical stimulus involved in sensory perception of pain, in Foot (PMID 26791602)
- the compound promotes the reaction [MJN110 results in decreased detection of mechanical stimulus involved in sensory perception of pain], in Foot (PMID 26791602)
- the compound results in decreased detection of mechanical stimulus involved in sensory perception of pain, in Foot (PMID 26791602)
- Naloxone inhibits the reaction [[the compound co-treated with MJN110] results in decreased detection of mechanical stimulus involved in sensory perception of pain], in Foot (PMID 26791602)
- Rimonabant inhibits the reaction [[the compound co-treated with MJN110] results in decreased detection of mechanical stimulus involved in sensory perception of pain], in Foot (PMID 26791602)
- SR 144528 inhibits the reaction [[the compound co-treated with MJN110] results in decreased detection of mechanical stimulus involved in sensory perception of pain], in Foot (PMID 26791602)
- MJN110 promotes the reaction [the compound results in decreased detection of temperature stimulus involved in sensory perception of pain], in Foot (PMID 26791602)
- [the compound co-treated with MJN110] results in decreased detection of temperature stimulus involved in sensory perception of pain, in Foot (PMID 26791602)
- the compound promotes the reaction [MJN110 results in decreased detection of temperature stimulus involved in sensory perception of pain], in Foot (PMID 26791602)
- the compound results in decreased detection of temperature stimulus involved in sensory perception of pain, in Foot (PMID 26791602)
- Naloxone inhibits the reaction [[the compound co-treated with MJN110] results in decreased detection of temperature stimulus involved in sensory perception of pain], in Foot (PMID 26791602)

Compound: Morphine (MeSH D009020)
